Adenylated-ThiS-Proteins (cpd22312) in ModelSEED biochemistry

formula C14H19N7O9PR, charge 0; SMILES *[NH2+]CC(=O)NCC(=O)OP(=O)([O-])OC[C@H]1O[C@@H](n2cnc3c(N)ncnc32)[C@H](O)[C@@H]1O

Synonyms: C-terminal Gly-Gly-AMP; Carboxyadenylated-CysO; Carboxyadenylated-TtuB; Carboxyadenylated-URM1; a [CysO sulfur-carrier protein]-Gly-Gly-adenylate; a carboxy-adenylated ThiS sulfur-carrier protein; a carboxy-adenylated-[ThiS sulfur-carrier protein]; a carboxy-adenylated-[ubiquitin-related modifier 1]

MetaCyc Adenylated-ThiS-Proteins, Carboxyadenylated-CysO, Carboxyadenylated-TtuB; ChEBI 90618

Formed in:
- ATP + H+ + Thi-S <=> PPi + Adenylated-ThiS-Proteins (rxn25839, EC 2.7.7.73, 2.7.7.M15)
Consumed in:
- H+ + Adenylated-ThiS-Proteins + Persulfurated-L-cysteine-desulfurases <=> AMP + L-Cysteine-Desulfurases + Thiocarboxyadenylated-ThiS-Proteins (rxn23050)
- H+ + Adenylated-ThiS-Proteins + ThiI-S-sulfanylcysteine <=> AMP + Sulfur-Carrier-Proteins-ThiI + Thiocarboxyadenylated-ThiS-Proteins (rxn25838)
- C15812 + Adenylated-ThiS-Proteins + 2 Reduced-ferredoxins <=> AMP + 2 Oxidized-ferredoxins + Sulfur-Carrier-Proteins-ThiI + Thiocarboxyadenylated-ThiS-Proteins (rxn43837)
- C15812 + Adenylated-ThiS-Proteins + Donor-H2 <=> AMP + H+ + Acceptor + L-Cysteine-Desulfurases + Thiocarboxyadenylated-ThiS-Proteins (rxn44355, EC 2.8.1.M3)
- Adenylated-ThiS-Proteins + Donor-H2 + Sulfurated-Sulfur-Acceptors <=> AMP + H+ + Acceptor + Thiocarboxyadenylated-ThiS-Proteins + Unsulfurated-Sulfur-Acceptors (rxn46530)
- C15812 + Adenylated-ThiS-Proteins + 2 Reduced-ferredoxins <=> AMP + 2 Oxidized-ferredoxins + Sulfur-Carrier-Proteins-ThiI + a thiocarboxylated-[ThiS sulfur-carrier protein] (rxn57605)
- C15812 + Adenylated-ThiS-Proteins + Donor-H2 <=> AMP + 2 H+ + Acceptor + L-Cysteine-Desulfurases + a thiocarboxylated-[ThiS sulfur-carrier protein] (rxn57872)
- L-Cysteine + Adenylated-ThiS-Proteins + Donor-H2 <=> AMP + L-Alanine + 2 H+ + Acceptor + a thiocarboxylated-[ThiS sulfur-carrier protein] (rxn58329)